# Ager
Organism: Mus musculus
Protein name: Advanced glycation end product-specific receptor

Ligands in cell-cell communication lists:
1. Hmgb1 (High mobility group protein B1): listed by CellTalkDB, ConnectomeDB2025, NicheNet v1, Yuzwa 2016; inferred from the human pair; predicted; PMID 15644117, 7592757
2. S100a9 (Protein S100-A9): listed by CellTalkDB, ConnectomeDB2025, LIANA mouse consensus; PMID 28498464, 28504650
3. App (Amyloid-beta precursor protein): listed by ConnectomeDB2025, LIANA mouse consensus; inferred from the human pair; PMID 8751438
4. S100a1 (Protein S100-A1): listed by ConnectomeDB2025, LIANA mouse consensus; inferred from the human pair; PMID 29444082
5. S100a8 (Protein S100-A8): listed by ConnectomeDB2025, LIANA mouse consensus; PMID 28504650
6. S100b (Protein S100-B): listed by ConnectomeDB2025, LIANA mouse consensus; PMID 23729438, 25945582
7. Ttr (Transthyretin): listed by NicheNet v1, Yuzwa 2016; predicted
8. Hapln1 (Hyaluronan and proteoglycan link protein 1): listed by LIANA mouse consensus
9. Hdgfl3 (Hepatoma-derived growth factor-related protein 3): listed by Yuzwa 2016
10. Itgax (Integrin alpha-X): listed by ConnectomeDB2025; inferred from the human pair; PMID 14623906
11. Itgb2 (Integrin beta-2): listed by ConnectomeDB2025; inferred from the human pair; PMID 14623906
12. Ltf (Lactotransferrin): listed by LIANA mouse consensus
13. S100a4 (Protein S100-A4): listed by ConnectomeDB2025; inferred from the human pair; PMID 16948116
14. Saa1 (Serum amyloid A-1 protein): listed by NicheNet v1; predicted